EC 2.3.1.24: sphingosine N-acyltransferase (BRENDA) (part 1 of 3)
Reaction: acyl-CoA + sphingosine = CoA + a ceramide
Class: Transferases > Acyltransferases > Transferring groups other than aminoacyl groups
Synonyms: acyltransferase, sphingosine, ceramide synthase, ceramide synthase 2, ceramide synthase 4, ceramide synthase 6, ceramide synthetase, CerS, CerS1, CerS2, CerS3, CerS4, CerS5, CerS6, LAC1, Lac1p, LAG1 longevity assurance homolog 1, LAG1 longevity assurance homolog 2, LAG1 longevity assurance homolog 4, LAG1 longevity assurance homolog 5, LAG1 longevity assurance homolog 6, Lag1p, Lass, LASS1, Lass2, LASS3, Lass4, LASS5, Lass6, longevity assurance factor 1, longevity assurance homolog 5, longevity assurance homologue 3, longevity assurance protein 1, schlank, sphingosine acyltransferase, sphingosine N-acyltransferase LAC1, sphingosine N-acyltransferase LAG1, TcCerS, TcCERS1, TRAM homolog 1, TRAM homolog 3, TRAM homolog 4, translocating chain-associating membrane protein homolog 1, translocating chain-associating membrane protein homolog 3, translocating chain-associating membrane protein homolog 4, UOG-1 protein
KEGG pathways: Sphingolipid metabolism
BRENDA pathways: ceramide biosynthesis
MetaCyc pathways: ceramide de novo biosynthesis; sphingolipid biosynthesis (plants)

Shimeno, H.; Soeda, S.; Sakamoto, M.; Kouchi, T.; Kowakame, T.; Kihara, T. Partial purification and characterization of sphingosine N-acyltransferase (ceramide synthase) from bovine liver mitochondrion-rich fraction (1998), Lipids, 33, 601-605.
Organisms: Bos taurus
Substrates and products: an acyl-CoA + sphinganine -> CoA + an N-acylsphinganine; an acyl-CoA + sphingosine -> CoA + an N-acylsphingosine; behenoyl-CoA + sphingosine -> CoA + N-behenoylsphingosine; hexanoyl-CoA + sphingosine -> CoA + N-hexanoylsphingosine; lauroyl-CoA + sphingosine -> CoA + N-lauroylsphingosine; oleoyl-CoA + sphingosine -> CoA + N-oleoylsphingosine; palmitoyl-CoA + sphingosine -> CoA + N-palmitoylsphingosine; stearoyl-CoA + sphingosine -> CoA + N-stearoylsphingosine
KM: 0.141 mM for palmitoyl-CoA; 0.144 mM for sphinganine; 0.146 mM for stearoyl-CoA; 0.171 mM for sphingosine; 0.18 mM for oleoyl-CoA; 0.299 mM for behenoyl-CoA; 0.358 mM for lauroyl-CoA; 0.522 mM for hexanoyl-CoA
Specific activity: 0.0148 µmol/min/mg
Source tissue: brain; liver
Subunits: x * 62000 + x * 72000, SDS-PAGE
Molecular weight: 62000 Da (x * 62000 + x * 72000, SDS-PAGE); 72000 Da (x * 62000 + x * 72000, SDS-PAGE); 240000-260000 Da (gel filtration)
pH optimum: 7.5
pH range: 5.5-9 (more than 70% of maximal activity between pH 7.0 and pH 8.0)
Purification: n-octyl beta-D-thioglucoside, DE-32, sphingosine-celite, Sepharose CL-6B

Xu, Z.; Zhou, J.; McCoy, D.M.; Mallampalli, R.K. LASS5 is the predominant ceramide synthase isoform involved in de novo sphingolipid synthesis in lung epithelia (2005), J. Lipid Res., 46, 1229-1238.
Organisms: Mus musculus
Protein: Cers5 (Q9D6K9)
Natural substrates and products: acyl-CoA + sphingosine -> ? (LASS5 is the major ceramide synthase gene product involved in sphingolipid production that may also regulate PtdCho metabolism in pulmonary epithelia)
Substrates and products: palmitoyl-CoA + sphingosine -> CoA + N-palmitoylsphingosine
Source tissue: lung (LASS5 is the predominant ceramide synthase isoform involved in de novo sphingolipid synthesis in lung epithelia)
Cloning: MLE cells transiently transfected with His-tagged LASS5 plasmid
Names used: LAG1 longevity assurance homolog 5; LASS5; longevity assurance homolog 5; TRAM homolog 4; translocating chain-associating membrane protein homolog 4

Voss, K.A.; Norred, W.P.; Meredith, F.I.; Riley, R.T.; Stephen Saunders, D. Fumonisin concentration and ceramide synthase inhibitory activity of corn, masa, and tortilla chips (2006), J. Toxicol. Environ. Health A, 69, 1387-1397.
Organisms: Chlorocebus aethiops
Inhibitors (-): fumonisin (nixtamalization and rinsing with water effectively reduce both the concentration and ceramide synthase inhibitory activity of readily extractable fumonisins in masa and tortilla products prepared using a commercial process. The data provided no evidence for the formation of biologically active fumonisin reaction products during nixtamalization, baking, or frying)
Source tissue: Vero cell

Figueiredo, J.M.; Rodrigues, D.C.; Silva, R.C.; Koeller, C.M.; Jiang, J.C.; Jazwinski, S.M.; Previato, J.O.; Mendonca-Previato, L.; Urmenyi, T.P.; Heise, N. Molecular and functional characterization of the ceramide synthase from Trypanosoma cruzi (2012), Mol. Biochem. Parasitol., 182, 62-74.
Organisms: Trypanosoma cruzi
Protein: CerS1 (G0YYC4) (Trypanosoma cruzi microsomes harbor a Fumonisin B1-sensitive acyl-CoA-dependent CerS activity that uses both dihydrosphingosine and sphingosine as long-chain sphingoid base acceptors and palmitoyl-CoA as the principal fatty-acyl-CoA substrate donor)
Substrates and products: palmitoyl-CoAis the preferred substrate. Low activity towards myristoyl-CoA and stearoyl-CoA, and almost no CerS activity associated with all other acyl-CoAs tested, which range from C3, C4 and to C20 up to C26; palmitoyl-CoA + dihydrosphingosine -> CoA + N-palmitoyldihydrosphingosine (no reverse ceramidase activity is detected in Trypanosoma cruzi microsomal fractions); palmitoyl-CoA + sphingosine -> CoA + N-palmitoylsphingosine (no reverse ceramidase activity is detected in Trypanosoma cruzi microsomal fractions)
Metals and ions: the change of a Tris-Mg2+-DTT-NaF-NADPH-CHAPS buffer to a phosphate/K+-Mn2+-CHAPS buffer slightly improves the efficiency of Cer formation
Activators (+): CHAPS (required)
Inhibitors (-): fumonisin B1
KM: 0.0124 mM for palmitoyl-CoA (pH 7.5, 28°C)
Function: malfunction (the TcCERS1 gene is able to functionally complement the lethality of a lag1DELTA lac1DELTA double deletion yeast mutant in which the acyl-CoA-dependent CerS is not detectable)
Localisation: microsome (no reverse ceramidase activity is detected in Trypanosoma cruzi microsomal fractions)
pH optimum: 7.5 (assay at)
pH range: 7-7.5 (optimal pH)
Temperature optimum: 14-28 °C (TcCerS from Y strain has an optimal activity that increases between 14°C and 28°C, but decreases at 37°C and 42°C)
Names used: CerS; TcCerS; TcCERS1

Tirodkar, T.S.; Lu, P.; Bai, A.; Scheffel, M.J.; Gencer, S.; Garrett-Mayer, E.; Bielawska, A.; Ogretmen, B.; Voelkel-Johnson, C. Expression of ceramide synthase 6 transcriptionally activates acid ceramidase in a c-Jun N-terminal kinase (JNK)-dependent manner (2015), J. Biol. Chem., 290, 13157-13167.
Organisms: Mus musculus
Protein: Cers6 (Q8C172)
Natural substrates and products: the enzyme catalyzes the synthesis of significantly more 17C16- and 17C24:1-ceramides and significantly less 17C22:0-, 17C24:0, and 17C26:0-ceramides in vivo, analysis of sphingosine and ceramidases in different cells, overview
Inhibitors (-): no enzyme inhibition by curcumin; SP600125
Function: malfunction (decreased enzyme expression induces endoplasmic reticulum stress and apoptosis in head and neck squamous carcinoma cells but not in A-549, MCF-7, or SW-480 cells, which are derived from lung, breast, and colon cancer, respectively, detailed overview); metabolism (due to the highly dynamic nature of sphingolipid metabolism, alterations in the expression of CerS6 may have impacts beyond increased generation of C16-ceramide); physiological function (activity of CerS in the salvage pathway in which sphingosine is recycled into ceramides. Upregulation of CerS6 expression increases C16-ceramide generation at the expense of very long chain ceramides. Increased expression of acid ceramidase in response to CerS6 expression occurs via a JNK-AP1-dependent mechanism and is important for survival. Enzyme CerS6 may transcriptionally activate the expression of acid ceramidase (ASAH1))
Source tissue: A-549 cell; breast; colon; HCT-116 cell; head and neck squamous carcinoma cell; intestine (high expression level); lung; MCF-7 cell; SW-480 cell
Variants: H212A (site-directed mutagenesis); enzyme knockout by shRNA
Cloning: expression of wild-type and mutant enzymes in Escherichia coli strain BJ5183, and transient expression in HEK293A cells, HT29 cells, and SW620 cells from an adenovirus vector
Names used: ceramide synthase 6; CerS6

Basnakian, A.G.; Ueda, N.; Hong, X.; Galitovsky, V.E.; Yin, X.; Shah, S.V. Ceramide synthase is essential for endonuclease-mediated death of renal tubular epithelial cells induced by hypoxia-reoxygenation (2005), Am. J. Physiol., 288, F308-F314 .
Organisms: Rattus norvegicus
Natural substrates and products: sphinganine + palmitoyl-CoA -> N-palmitoyldihydrosphingosine + CoA
Metals and ions: Mg2+ (activates)
Activators (+): exposure of cells to hypoxia-reoxygenation results in a significant increase in ceramide synthase activity
Inhibitors (-): fumonisin B1 (specific ceramide synthase inhibitor, suppresses hypoxia-reoxygenation-induced ceramide generation and provides protection against hypoxia-reoxygenation-induced EndoG release, DNA fragmentation, and cell death at 0.025-0.1 mM)
Function: malfunction (ceramide synthase-specific inhibitor fumonisin B1 suppresses hypoxia-reoxygenation-induced ceramide generation and provides protection against hypoxia-reoxygenation-induced EndoG release, DNA fragmentation, and cell death); physiological function (ceramide plays a role in the cell signaling pathway involved in apoptosis. Ceramide synthase is essential for endonuclease-mediated death of renal tubular epithelial cells induced by hypoxia reoxygenation. Mainly, enhanced ceramide generation is the result of hydrolysis of sphingomyelin by sphingomyelinases. Role of ceramide synthase in enhanced ceramide generation, overview. Exposure of cells to hypoxia-reoxygenation results in a significant increase in ceramide synthase activity without any significant change in acid or neutral sphingomyelinase. Ceramide synthase-dependent ceramide generation is a key modulator of EndoG-mediated cytotoxicity in hypoxia-reoxygenation injury to renal tubular epithelial cells)
Source tissue: NRK-52E cell; renal tubule epithelium
pH optimum: 7.4 (assay at)
Temperature optimum: 37 °C (assay at)

Erez-Roman, R.; Pienik, R.; Futerman, A.H. Increased ceramide synthase 2 and 6 mRNA levels in breast cancer tissues and correlation with sphingosine kinase expression (2010), Biochem. Biophys. Res. Commun., 391, 219-223 .
Organisms: Homo sapiens
Protein: CERS6 (Q6ZMG9), CERS4 (Q9HA82)
Source tissue: breast cancer cell (isozymes CerS2 (EC 2.3.1.297) and CerS6 (EC 2.3.1.24) mRNA is significantly elevated in breast cancer tissue compared to normal tissue, with approximately half of the individuals showing elevated CerS2 and CerS6 mRNA. A significant correlation is found between CerS2 and CerS6 isozyme expression, and between isozymes CerS4 (EC 2.3.1.24) and CerS2/CerS6 expression)
Cloning: gene CERS4, isozyme expression analysis; gene CERS6, isozyme expression analysis
Application: diagnostics (important role for the CerS genes in breast cancer etiology or diagnosis, overview)
Names used: ceramide synthase 4; ceramide synthase 6; CerS4; CerS6

Hirschberg, K.; Rodger, J.; Futerman, A.H. The long-chain sphingoid base of sphingolipids is acylated at the cytosolic surface of the endoplasmic reticulum in rat liver (1993), Biochem. J., 290, 751-757 .
Organisms: Rattus norvegicus, Rattus norvegicus Wistar
Substrates and products: DL-erythro-sphingosine + arachidonoyl-CoA -> N-arachidonoyl-DL-sphingosine + CoA (i.e. trans-D-erythro-2-amino-4-octadecene-1,3-diol) [Rattus norvegicus, Rattus norvegicus Wistar]; DL-erythro-sphingosine + palmitoyl-CoA -> N-palmitoyl-DL-sphingosine + CoA (i.e. trans-D-erythro-2-amino-4-octadecene-1,3-diol) [Rattus norvegicus, Rattus norvegicus Wistar]; DL-erythro-sphingosine + stearoyl-CoA -> N-stearoyl-DL-sphingosine + CoA (i.e. trans-D-erythro-2-amino-4-octadecene-1,3-diol) [Rattus norvegicus, Rattus norvegicus Wistar]; sphinganine + arachidonoyl-CoA -> N-arachidonoyl-DL-dihydrosphingosine + CoA (i.e. DL-erythro-2-amino-1,3-octadecanediol) [Rattus norvegicus, Rattus norvegicus Wistar]; sphinganine + palmitoyl-CoA -> N-palmitoyl-DL-dihydrosphingosine + CoA (i.e. DL-erythro-2-amino-1,3-octadecanediol) [Rattus norvegicus, Rattus norvegicus Wistar]; sphinganine + stearoyl-CoA -> N-stearoyl-DL-dihydrosphingosine + CoA (i.e. DL-erythro-2-amino-1,3-octadecanediol) [Rattus norvegicus]
Metals and ions: Mg2+ (1.5fold activation at 2 mM) [Rattus norvegicus]
Inhibitors (-): fumonisin B1 (enzyme inhibition in vivo and in vitro) [Rattus norvegicus]
Function: metabolism (ceramide, a key intermediate in sphingolipid metabolism, is synthesized by acylation of sphinganine followed by dehydrogenation of dihydroceramide to ceramide) [Rattus norvegicus]
Localisation: endoplasmic reticulum membrane (cytosolic surface) [Rattus norvegicus]; microsome (topology of dlhydroceramide synthesis in microsomes, overview) [Rattus norvegicus]; no endogenous activity is detected in the Golgi apparatus or plasma membrane fractions. Transport of (dihydro)-ceramide from the endoplasmic reticulum to sites of further metabolism in a pre-Golgi apparatus compartment and in the cis and medial cisternae of the Golgi apparatus [Rattus norvegicus]
Source tissue: liver [Rattus norvegicus]
pH optimum: 7.4 (assay at) [Rattus norvegicus]
Temperature optimum: 37 °C (assay at) [Rattus norvegicus]
Stability: incubation of microsomes with 0.150 mM palmitoyl CoA affects microsomal integrity since a significant reduction in the latency of mannose-6-phosphatase is observed, addition of 0.02 mM bovine serum albumin (BSA) together with palmitoyl-CoA prevents this effect. The optimum ratio of BSA to palmitoyl-CoA is determined to be 1:3-4 [Rattus norvegicus]
Names used: sphinganine N-acyltransferase [Rattus norvegicus]

Mizutani, Y.; Kihara, A.; Igarashi, Y. Mammalian Lass6 and its related family members regulate synthesis of specific ceramides (2005), Biochem. J., 390, 263-271 .
Organisms: Mus musculus
Protein: Cers6 (Q8C172), Cers5 (Q9D6K9)
Substrates and products: both Lass5- and Lass6-overproducing cells exhibit high dihydroceramide synthesis activity using C16:0- and C14:0-CoAs and low activity with C12:0- and C18:0-CoAs. On the other hand, whereas the Lass5-overproducing cells demonstrates significant C18:1-ceramide synthesis, the Lass6-overproducing cells do not show any such increase. Recombinant Lass6 produces shorter ceramide species (C14:0- and C16:0-ceramides) in transgenic HEK-293T cells; both Lass5- and Lass6-overproducing cells exhibit high dihydroceramide synthesis activity using C16:0- and C14:0-CoAs and low activity with C12:0- and C18:0-CoAs. On the other hand, whereas the Lass5-overproducing cells demonstrates significant C18:1-ceramide synthesis, the Lass6-overproducing cells do not show any such increase. The recombinant Lass5 shows a preference for C16 substrates in transgenic HEK-293T cells; sphingosine + lauroyl-CoA -> N-lauroylsphingosine + CoA (low activity); sphingosine + myristoyl-CoA -> N-myristoylsphingosine + CoA; sphingosine + oleoyl-CoA -> N-oleoylsphingosine + CoA (low activity); sphingosine + palmitoyl-CoA -> N-palmitoylsphingosine + CoA; sphingosine + stearoyl-CoA -> N-stearoylsphingosine + CoA (low activity)
Function: evolution (Lass proteins are known to contain a TLC [TRAM/Lag1p/ CLN8 (ceroid-lipofuscinoses, neuronal 8)] homology domain with the Lag1 motif. Lass family members Lass2, Lass4 and Lass5, but not Lass1, also contain a HOX (homeobox) domain); evolution (murine Lass6 is a member of the mouse Lass family. It exhibits the highest identity with Lass5 (61.7% identity and 68.2% similarity) and the lowest identity with Lass1 (16.0% identity and 27.4%similarity). Lass proteins are known to contain a TLC [TRAM/Lag1p/ CLN8 (ceroid-lipofuscinoses, neuronal 8)] homology domain with the Lag1 motif. Lass family members Lass2, Lass4 and Lass5, but not Lass1, also contain a HOX (homeobox) domain); the N-terminus is essential for catalytic activity
Localisation: endoplasmic reticulum membrane (the C-terminus of Lass6 is exposed to the cytosolic side of the endoplasmic reticulum membrane)
Source tissue: brain; kidney; kidney (high expression level); isozymes mRNAs for Lass2, Lass4, Lass5 and Lass6 are found to be mostly ubiquitous, although no expression is detected in muscle for any of these. No expression of Lass6 is observed in heart, muscle, spleen or stomach. Lass6 is most highly expressed in kidney, followed by brain; isozymes mRNAs for Lass2, Lass4, Lass5 and Lass6 are found to be mostly ubiquitous, although no expression is detected in muscle for any of these. The highest expression of Lass5 is in testis, and the expression in kidney is also high; testis (high expression level)
Post-translational modification: glycoprotein (Asn18, but not Asn285, of Lass6 is glycosylated, deglycosylation of Lass6 with PNGase F (N-glycosidase F). Lass6 is modified by N-glycosylation of a high-mannose and/or hybrid type. N-glycosylation is not essential for the dihydroceramide synthase activity of Lass6); glycoprotein (the N-glycosylation of Lass5 appears as two bands, deglycosylation of Lass5 with PNGase F (N-glycosidase F))
Variants: no loss of activity is observed for the unglycosylated mutant (HA-tagged Lass6-N18Q) when compared with either the glycosylated mutant HA-tagged Lass6-N285Q or the glycosylated wild-type Lass6; N18Q (site-directed mutagenesis, a glycosylation site mutant); N285Q (site-directed mutagenesis, a putative glycosylation site mutant)
Subunits: x * 44800, SDS-PAGE
pH optimum: 7.5 (assay at)
Temperature optimum: 37 °C (assay at)
Cloning: DNA and amino acid sequence determination and analysis, sequence comparisons, phylogenetic tree, recombinant expression of HA-tagged enzyme in HEK-293T cells; DNA and amino acid sequence determination and analysis, sequence comparisons, phylogenetic tree, recombinant expression of HA-tagged enzyme in HEK-293T cells, and recombinant expression of C-terminally GFP-tagged Lass6
Names used: LASS5; Lass6; trh1-like; trh4

Veret, J.; Coant, N.; Berdyshev, E.V.; Skobeleva, A.; Therville, N.; Bailbe, D.; Gorshkova, I.; Natarajan, V.; Portha, B.; Le Stunff, H. Ceramide synthase 4 and de novo production of ceramides with specific N-acyl chain lengths are involved in glucolipotoxicity-induced apoptosis of INS-1 beta-cells (2011), Biochem. J., 438, 177-189 .
Organisms: Rattus norvegicus
Protein: Cers4 (D3ZU86)
Natural substrates and products: sphingosine + behenoyl-CoA -> N-behenoylsphingosine + CoA; sphingosine + stearoyl-CoA -> N-stearoylsphingosine + CoA
Function: physiological function (CerS4 plays a critical role in beta-cells apoptosis induced by glucolipotoxicity through the synthesis of specific ceramide species such as C18:0. Glucolipotoxicity activates caspase 3/7 through ceramide accumulation in INS-1 cells. Transient overexpression of HA-tagged CerS4 increases the levels of ceramides C18:0 and C22:0 by 20%, but has no effect on the accumulation of ceramides C16:0 and C24:0. CerS4 potentiates palmitate-induced beta-cell apoptosis. Overexpression of HA-tagged CerS4 potentiates ceramide accumulation induced by stearate, which is particularly toxic for beta-cells)
Expression: up-regulated (palmitate increases the levels of CerS4 mRNA 3fold in the presence of 30 mM glucose, overview)
Source tissue: INS-1 cell; insulinoma cell
Cloning: gene CERS4, quantitative real-time PCR enzyme expression analysis, transient overexpression of HA-tagged CerS4 in INS-1 cells increasing the levels of ceramides C18:0 and C22:0 by 20%, but it has no effect on the accumulation of ceramides C16:0 and C24:0
Names used: ceramide synthase 4; CerS4

Luttgeharm, K.D.; Cahoon, E.B.; Markham, J.E. Substrate specificity, kinetic properties and inhibition by fumonisin B1 of ceramide synthase isoforms from Arabidopsis (2016), Biochem. J., 473, 593-603 .
Organisms: Arabidopsis thaliana
Protein: LOH2 (Q9LJK3)
Natural substrates and products: palmitoyl-CoA + sphinganine -> CoA + N-palmitoylsphinganine; palmitoyl-CoA + sphingosine -> CoA + N-palmitoylsphingosine
Substrates and products: specificity of three different isoforms of ceramide synthase, denoted LOH1, 2 and 3, for a range of long-chain base (LCB) and acyl-CoA substrates. The contribution of each of these isoforms to the synthesis of ceramide is investigated by in vitro ceramide synthase assays, overview. The plant LCB phytosphingosine is efficiently used by the LOH1 and 3 isoforms, with LOH1 having the lowest Km for the LCB substrate of the three isoforms. In contrast, sphinganine is used efficiently only by the LOH2 isoform. Acyl-CoA specificity is also distinguished between the three isoforms with LOH2 being almost completely specific for palmitoyl-CoA, while the LOH1 isoform shows greatest activity with lignoceroyl- and hexacosanoyl-CoA. Unsaturated acyl-CoAs are not used efficiently by any isoform while unsaturated LCB substrates are preferred by LOH2 and 3. LOH2 shows poor activity with phytosphingosine. LOH2 is unable to use any acyl-CoA substrates greater than C18 and shows very strong preference for C16 acyl-CoA. Recombinant LOH2 shows maximum activity with the d18:1(4E) LCB about 6 times that with the d18:0 LCB, eventhough d18:1(4E) is not observed in Arabidopsis leaves. Rather d18:2(4E/8Z) or d18:2(4E/8E) are found in selected tissues such as pollen. LOH2 shows enhanced activity towards DELTA4 unsaturated LCB substrates
Metals and ions: Ca2+ (activates); Mg2+ (activates at 2 mM); Mn2+ (activates); poor effect observed by 0.001 mM of Cu2+, Zn2+, or Co2+
Inhibitors (-): fumonisin B1 (mixed mode of inhibition with respect to the long-chain base)
Ki: 0.00097 mM for fumonisin B1 (pH 7.5, 30°C, LOH2)
KM: Michaelis-Menten kinetics; 0.023 mM for sphinganine (pH 7.5, 30°C, LOH2)
Function: physiological function (distinct roles and modes of regulation for each of the ceramide synthases in Arabidopsis thaliana sphingolipid metabolism. Ceramides are organizing components of sphingolipids in the eukaryotic cell. Three ceramide synthase isoforms are found in Arabidopsis thaliana each with specific substrate preferences and sensitivity to inhibitors and activators, overview. Isozyme LOH2 is required for the synthesis of ceramides with dihydroxy-long-chain bases and C16 fatty acids)
Localisation: microsome
Variants: complementation of the growth defect of DELTAlag1/DELTAlac1 yeast deletion mutant by recombinant GST-/FLAG-tagged LOH2. Complementation with LOH2 leads to the accumulation of C16-containing inositolphosphoceramides and ceramides indicating this isoform's preference for C16 fatty acids. Microsomes isolated from LOH2 overexpressing plants showed high levels of C16-ceramide synthase activity compared to microsomes from wild-type plants, indicating that LOH2 overexpression results in accumulation of functional enzyme
pH optimum: 7.5 (assay at)
Temperature optimum: 30 °C (assay at)
Cloning: gene LAG2, recombinant expression of codon-optimized LAG2 as N-terminally FLAG-tagged enzyme in Saccharomyces cerevisiae membranes
Names used: ceramide synthase; LAG1 longevity assurance homolog 2; LAG12; LOH2

Sribney, M. Enzymatic synthesis of ceramide (1966), Biochim. Biophys. Acta, 125, 542-547 .
Organisms: Cavia porcellus, Gallus gallus
Substrates and products: DL-erythro-sphingosine + palmitoyl-CoA -> N-palmitoyl-DL-sphingosine + CoA (both the threo and erythro isomers are active as acceptors, the latter is slightly preferred) [Cavia porcellus]; DL-erythro-sphingosine + palmitoyl-CoA -> N-palmitoylsphingosine + CoA (both the threo and erythro isomers are active as acceptors, the latter is preferred) [Gallus gallus]; DL-threo-sphingosine + palmitoyl-CoA -> N-palmitoyl-DL-sphingosine + CoA (both the threo and erythro isomers are active as acceptors, the latter is slightly preferred) [Cavia porcellus]; DL-threo-sphingosine + palmitoyl-CoA -> N-palmitoylsphingosine + CoA (both the threo and erythro isomers are active as acceptors, the latter is preferred) [Gallus gallus]
Metals and ions: Mg2+ (no absolute requirement for metal ions, magnesium ions stimulate the reaction) [Gallus gallus, Cavia porcellus]
Inhibitors (-): Ca2+ [Cavia porcellus, Gallus gallus]; Mn2+ [Cavia porcellus, Gallus gallus]
Localisation: microsome [Gallus gallus, Cavia porcellus]
Source tissue: brain [Cavia porcellus]; liver [Gallus gallus]
pH optimum: 7.5 [Gallus gallus, Cavia porcellus]
pH range: 6.5-8.2 (about 50% of maximal activity within this range) [Gallus gallus, Cavia porcellus]
Names used: acyl-CoA : sphingosine N-acyltramferase [Gallus gallus, Cavia porcellus]

Sridevi, P.; Alexander, H.; Laviad, E.L.; Pewzner-Jung, Y.; Hannink, M.; Futerman, A.H.; Alexander, S. Ceramide synthase 1 is regulated by proteasomal mediated turnover (2009), Biochim. Biophys. Acta, 1793, 1218-1227 .
Organisms: Mus musculus
Protein: Cers5 (Q9D6K9)
Natural substrates and products: sphinganine + palmitoyl-CoA -> N-palmitoylsphinganine + CoA
Metals and ions: Mg2+ (activates)
Function: physiological function (isozyme CerS5 sensitizes cells to doxorubicin and vincristine)
Variants: in HEK-293 cells, ectopically expressed murine CerS5 only sensitized cells to doxorubicin and vincristine
Subunits: x * 50000, recombinant FLAG3-tagged CerS5, SDS-PAGE
pH optimum: 7.5 (assay at)
Temperature optimum: 37 °C (assay at)
Cloning: gene CERS5, stable recombinant ectopic overexpression of N-terminally FLAG3-tagged CerS5 in HEK-293 or HeLa cells, the level of FLAG-tagged CerS5 remains constant after exposure to cisplatin, doxorubicin, or UV light
Names used: ceramide synthase 5; CerS5

Shimeno, H.; Soeda, S.; Yasukouchi, M.; Okamura, N.; Nagamatsu, A. Fatty acyl-CoA sphingosine acyltransferase in bovine brain mitochondria its solubilization and reconstitution onto the membrane lipid liposomes (1995), Biol. Pharm. Bull., 18, 1335-1339 .
Organisms: Bos taurus
Protein: CERS6 (A0A3Q1MJ30)
Natural substrates and products: D-sphingosine + palmitoyl-CoA -> N-palmitoyl-D-sphingosine + CoA
Activators (+): addition of phosphatidylserine-liposomes increases the enzyme activity by 6.7%. Phospholipid-containing liposomes are potent stimulators of the enzyme, best is phosphatidylserine in liposomes, suggesting an important role of the net negative charges, overview
Specific activity: 0.0011 µmol/min/mg (partially purified enzyme, pH 7.4, 37°C)
Localisation: microsome; mitochondrial membrane
Source tissue: brain
pH optimum: 7.5
pH range: 6.5-8 (over 50% ox maximal activity at pH 6.5-8.0, inactive at pH 4.5, maximally active at pH 7.5)
Temperature optimum: 37 °C (assay at)
Purification: solubilization of membrane-bound enzyme from brain mitochondria by 2% of Trinton X-100, followed by ammonium sulfate fractionation and dialysis
Renaturation: reconstitution of solubilized membrane enzyme in membrane lipid liposomes. The ability of phospholipids to enhance the activity of solubilized ceramide synthase is specific and structure-related. The most potent stimulator is phosphatidylserine in liposomes, suggesting an important role of the net negative charges
Names used: ceramide synthase; ceramide synthase 6; fatty acyl-CoA:sphingosine acyltransferase

Wang, H.; Maurer, B.J.; Reynolds, C.P.; Cabot, M.C. N-(4-Hydroxyphenyl)retinamide elevates ceramide in neuroblastoma cell lines by coordinate activation of serine palmitoyltransferase and ceramide synthase (2001), Cancer Res., 61, 5102-5105 .
Organisms: Homo sapiens
Natural substrates and products: sphinganine + palmitoyl-CoA -> N-palmitoyl-DL-dihydrosphingosine + CoA
Activators (+): N-(4-hydroxyphenyl)retinamide (i.e. 4-HPR or fenretinide, elevates ceramide in neuroblastoma cell lines by coordinating activation of serine palmitoyltransferase and ceramide synthase. 4-HPR treatment does not accelerate cellular decay of sphingomyelin)
Inhibitors (-): fumonisin B1 (a ceramide synthase inhibitor)
Localisation: microsome
Source tissue: CHLA-90 cell; neuroblastoma cell
Temperature optimum: 37 °C (assay at)
Names used: ceramide synthase

Bose, R.; Verheji, M.; Haimovitz-Friedman, A.; Scotto, K.; Fuks, Z.; Kolesnick, R. Ceramide synthase mediates daunorubicin-induced apoptosis an alternative mechanism for generating death signals (1995), Cell, 82, 405-414 .
Organisms: Homo sapiens, Mus musculus
Substrates and products: sphinganine + palmitoyl-CoA -> N-palmitoyl-DL-dihydrosphingosine + CoA [Mus musculus, Homo sapiens]
Activators (+): daunorubicin (an anthracycline used in the treatment of leukemia, increases the enzyme activity and ceramide production, and inhibits the apoptosis of leukmeia cells) [Homo sapiens]; daunorubicin (an anthracycline used in the treatment of leukemia, increases the enzyme activity and ceramide production, and inhibits the apoptosis of leukmeia cells, 70% increase of activity in microsomes at 0.01 mM in treatment of cell cultures for 6 h) [Mus musculus]; vincristine (100 nM), methotrexate (200 nM), etoposide (0.003 mM), and cis-platinum (0.05 mM) do not stimulate ceramide synthase [Mus musculus, Homo sapiens]
Inhibitors (-): fumonisin B1 (a natural product of the fungus Fusarium moniliforme that acts as a mycotoxin in mammalian cells) [Homo sapiens]; fumonisin B1 (a natural product of the fungus Fusarium moniliforme that acts as a mycotoxin in mammalian cells. It does not affect the rate of cell proliferation or cell viability of P338 cells during 24 h at 0.1 mM, but inhibits 80% and 60% of the apoptotic lethal effect produced by 200 nM and 300 nM daunorubicin, respectively. Increasing the dose of daunorubicin to greater than 500 nM, it also abrogates the inhibitory effect of fumonisin B1) [Mus musculus]
KM: kinetics in presence of daunorubicin [Mus musculus, Homo sapiens]
Function: metabolism (the sphingomyelin pathway, which is initiated by sphingomyelin hydrolysis to generate the second messenger ceramide, signals apoptosis for tumor necrosis factor a, Fas, and ionizing radiation) [Mus musculus, Homo sapiens]; physiological function (ceramide synthase mediates daunorubicin-induced apoptosis, an alternative mechanism for generating death signals. Ceramide synthesis appears obligatory for daunorubicin-induced apoptosis, since fumonisin B1, a natural specific inhibitor of ceramide synthase, blocks daunorubicin-induced ceramide elevation and apoptosis. Ceramide mimics daunorubicin in inducing apoptosis) [Mus musculus, Homo sapiens]
Localisation: microsome [Mus musculus, Homo sapiens]
Source tissue: P-388 cell [Mus musculus]; U-937 cell [Homo sapiens]
Names used: ceramide synthase [Mus musculus, Homo sapiens]; sphinganine N-acyl transferase synthase [Mus musculus, Homo sapiens]

Mesicek, J.; Lee, H.; Feldman, T.; Jiang, X.; Skobeleva, A.; Berdyshev, E.V.; Haimovitz-Friedman, A.; Fuks, Z.; Kolesnick, R. Ceramide synthases 2, 5, and 6 confer distinct roles in radiation-induced apoptosis in HeLa cells (2010), Cell. Signal., 22, 1300-1307 .
Organisms: Homo sapiens
Protein: CERS6 (Q6ZMG9), CERS5 (Q8N5B7)
Natural substrates and products: sphinganine + palmitoyl-CoA -> N-palmitoylsphinganine + CoA
KM: nonlinear fitting and Michaelis-Menten kinetic analyses
Function: malfunction (CerS6 knockdown might decrease apoptosis compared to normal irradiated HeLa cells); malfunction (overexpression of CerS5 increases apoptosis in HeLa cells. CerS2 and CerS5 overexpression significantly alters apoptosis); metabolism (regulation of CerS isozymes, overview. The interplay among the CerS proteins takes place in a stress stimulus-, cell type- and subcellular compartment-specific manner. CerS2 and CerS5 overexpression significantly alters apoptosis, determination of ionizing radiation-induced mitochondrial ceramide elevations via CerS2, 5, and 6, overview. CerS2 and CerS5 overexpressions defines opposing roles in radiation-induced mitochondrial apoptosis); metabolism (regulation of CerS isozymes, overview. The interplay among the CerS proteins takes place in a stress stimulus-, cell type- and subcellular compartment-specific manner. CerS6 overexpression yields no significant differences in IR-induced apoptosis compared to empty vector-transfected cells. Determination of ionizing radiation-induced mitochondrial ceramide elevations via CerS2, 5, and 6, overview); physiological function (selective tissue and subcellular distribution of the six mammalian CerS isoforms, combined with distinct fatty acyl chain length substrate preferences, implicate differential functions of specific ceramide species in cellular signaling. Ionizing radiation (IR) induces de novo synthesis of ceramide to influence HeLa cell apoptosis by specifically activating isozymes CerS isoforms 2, 5, and 6 that generate opposing anti- and pro-apoptotic ceramides in mitochondrial membranes. Isozymes CerS5 and CerS6 each confer about 50% of the C16:0 CerS baseline synthetic activity, both are required for IR-induced activity. IR-induced CerS-mediated ceramide generation, and subsequent apoptosis, occurs in a cell-type specific manner. CerS2 and CerS5 overexpressions defines opposing roles in radiation-induced mitochondrial apoptosis); physiological function (selective tissue and subcellular distribution of the six mammalian CerS isoforms, combined with distinct fatty acyl chain length substrate preferences, implicate differential functions of specific ceramide species in cellular signaling. Ionizing radiation (IR) induces de novo synthesis of ceramide to influence HeLa cell apoptosis by specifically activating isozymes CerS isoforms 2, 5, and 6 that generate opposing anti- and pro-apoptotic ceramides in mitochondrial membranes. Isozymes CerS5 and CerS6 each confer about 50% of the C16:0 CerS baseline synthetic activity, both are required for IR-induced activity. IR-induced CerS-mediated ceramide generation, and subsequent apoptosis, occurs in a cell-type specific manner. CerS6 overexpression yields no significant differences in IR-induced apoptosis compared to empty vector-transfected cells)
Expression: up-regulated (ionizing radiation (IR) induces de novo synthesis of ceramide by specifically activating CerS isoforms 2, 5, and 6)
Localisation: mitochondrial membrane
Variants: CerS6 knockdown by shRNA
pH optimum: 7.4 (assay at)
Cloning: gene CERS5, recombinant FLAG-tagged isozyme overexpression in HeLa cells, quantitative real-time PCR enzyme expression analysis, CerS5 overexpression significantly increases apoptosis in a time- and dose-dependent manner compared to empty vector-transfected controls. CerS2, CerS5, and CerS6 form heterocomplexes in transformed HeLa cells; gene CERS6, recombinant FLAG-tagged isozyme overexpression in HeLa cells, quantitative real-time PCR enzyme expression analysis, CerS6 overexpression yields no significant differences in IR-induced apoptosis compared to empty vector-transfected cells. CerS2, CerS5, and CerS6 form heterocomplexes in transformed HeLa cells
Purification: subcellular fractionation of HeLa cells recombinantly expressing the CerS isozyme
Names used: ceramide synthase 5; ceramide synthase 6; CerS5; CerS6